# RuBisCO accumulation factor 1
KEGG ortholog K27952
Symbol: raf1

[Functional classification]
  KEGG Orthology (KO) > Brite Hierarchies > Protein families: genetic information processing > Chaperones and folding catalysts
  Chaperones and folding catalysts > Other chaperones and cochaperones > Others

[Genes in model organisms]
  Arabidopsis thaliana (thale cress): AT3G04550, AT5G28500
  Oryza sativa japonica (Japanese rice): OsJ_31693
  Synechocystis sp. PCC 6803: sll0102

[References]
  Hauser T et al. Structure and mechanism of the Rubisco-assembly chaperone Raf1. Nat Struct Mol Biol 22:720-8 (2015) doi:10.1038/nsmb.3062
